One subsystem of iRC1080, a genome-scale metabolic model of Chlamydomonas reinhardtii: 3 reactions and 3 genes.

- L-Alanine + Glyoxylate => Glycine + Pyruvate in the mitochondria. Alanine---glyoxylate aminotransferase (EC 2.6.1.44), encoded by CRv4_Au5_s3_g10803_t1. Rhea 24248, 24251; KEGG R00369; MetaNetX MNXR95618.
- L-Alanine + Glyoxylate => Glycine + Pyruvate in the peroxisome/glyoxysome. Alanine---glyoxylate aminotransferase, glyoxysome (EC 2.6.1.44), encoded by CRv4_Au5_s3_g10803_t1. Rhea 24248, 24251; KEGG R00369; MetaNetX MNXR95618.
- 2-Oxoglutarate + L-Aspartate <=> L-Glutamate + Oxaloacetate in the chloroplast. Aspartate aminotransferase, chloroplast (EC 2.6.1.1), encoded by CRv4_Au5_s2_g8757_t1 or CRv4_Au5_s2_g9246_t1. Rhea 21824, 21827; KEGG R00355; MetaNetX MNXR96079.

Subsystem: Alanine and aspartate metabolism;Glycine, serine and threonine metabolism